silychristin
organism not stated, Comparative Toxicogenomics Database, MeSH C015504

Silychristin results in decreased activity of protein:
- SLCO1C1 (PMID 38761188)

Interactions in context:
- silychristin inhibits the reaction [SLCO1C1 protein results in increased uptake of Thyroxine] (PMID 38761188)
